RHEA:47004: protein-serine/threonine phosphatase (part 2 of 2)

Enzyme classification: EC 3.1.3.16, protein-serine/threonine phosphatase
Equation: O-phospho-L-threonyl-[protein] + H2O = L-threonyl-[protein] + phosphate
Left side:
- O-phospho-L-threonyl-[protein]: GENERIC:11605; reactive part O-phospho-L-threonine residue (CHEBI:61977)
- H2O [water]: CHEBI:15377; formula H2O, charge 0; SMILES O
Right side:
- L-threonyl-[protein]: GENERIC:11060; reactive part L-threonine residue (CHEBI:30013)
- phosphate [hydrogenphosphate]: CHEBI:43474; formula HO4P, charge -2; SMILES O=P([O-])([O-])O
Reaction SMILES (left to right): *N[C@H](C(*)=O)[C@@H](C)OP(=O)([O-])[O-].[H]O[H]>>*N[C@H](C(*)=O)[C@@H](C)O.O=P([O-])([O-])O
Status: approved, chemically balanced.
Gene Ontology function: GO:0004722 protein serine/threonine phosphatase activity
Cross-references: EcoCyc 3.1.3.16-RXN; MetaCyc 3.1.3.16-RXN; KEGG R00164
General form of 1 reaction(s):
- O-phospho-L-threonyl-[myosin light chain] + H2O = L-threonyl-[myosin light chain] + phosphate (RHEA:53988)

- Pisum sativum (Garden pea) (Lathyrus oleraceus): FYPP, Phytochrome-associated serine/threonine-protein phosphatase (Q8LSN3; physiological direction left-to-right; experimental; PMID:12468726)
- Pseudomonas aeruginosa (strain UCBPP-PA14): tpbA, Dual specificity protein phosphatase TpbA (A0A0H2ZFK2; physiological direction left-to-right; experimental; PMID:20946878)
- Rattus norvegicus (Rat): Cdkn3, Cyclin-dependent kinase inhibitor 3 (B2RZ50); Dusp15, Dual specificity protein phosphatase 15 (B4F7B7); Ppm1g, Protein phosphatase 1G (F1LNI5; physiological direction left-to-right; by similarity); Dusp5, Dual specificity protein phosphatase 5 (O54838; by similarity); Pten, Phosphatidylinositol 3,4,5-trisphosphate 3-phosphatase and dual-specificity protein phosphatase PTEN (O54857; physiological direction left-to-right; by similarity); Ptpmt1, Phosphatidylglycerophosphatase and protein-tyrosine phosphatase 1 (P0C089; physiological direction left-to-right; curator inference; PMID:16039589); Dusp29, Dual specificity phosphatase 29 (P0C595; by similarity); Ppm1a, Protein phosphatase 1A (P20650); Ppp3cb, Serine/threonine-protein phosphatase 2B catalytic subunit beta isoform (P20651; by similarity); Ppm1b, Protein phosphatase 1B (P35815); Ppp5c, Serine/threonine-protein phosphatase 5 (P53042; physiological direction left-to-right; experimental; PMID:11523989, PMID:11969423); Ppp1ca, Serine/threonine-protein phosphatase PP1-alpha catalytic subunit (P62138; by similarity); Ppp1cb, Serine/threonine-protein phosphatase PP1-beta catalytic subunit (P62142); Ppp2cb, Serine/threonine-protein phosphatase 2A catalytic subunit beta isoform (P62716; physiological direction left-to-right; by similarity); Ppp1cc, Serine/threonine-protein phosphatase PP1-gamma catalytic subunit (P63088; by similarity); Ppp3ca, Protein phosphatase 3 catalytic subunit alpha (P63329; experimental; PMID:1322410, PMID:24018048); Ppp2ca, Serine/threonine-protein phosphatase 2A catalytic subunit alpha isoform (P63331; by similarity); Ctdnep1, CTD nuclear envelope phosphatase 1 (Q3B7T6); Ppef1, Serine/threonine-protein phosphatase with EF-hands 1 (Q3SWT6; physiological direction left-to-right; by similarity); Ssu72, RNA polymerase II subunit A C-terminal domain phosphatase SSU72 (Q4KLK9); Pgam5, Serine/threonine-protein phosphatase PGAM5, mitochondrial (Q562B5; by similarity); Ppp4c, Serine/threonine-protein phosphatase 4 catalytic subunit (Q5BJ92; by similarity); Dusp26, Dual specificity protein phosphatase 26 (Q5FVI9); Ublcp1, Ubiquitin-like domain-containing CTD phosphatase 1 (Q5FWT7; by similarity); Rpap2, RNA polymerase II subunit B1 CTD phosphatase Rpap2 (Q5I0E6); Ppm1h, Protein phosphatase 1H (Q5M821); Ctdspl2, CTD small phosphatase-like protein 2 (Q5XIK8; physiological direction left-to-right; by similarity); Ssh3, Protein phosphatase Slingshot homolog 3 (Q5XIS1); Dusp4, Dual specificity protein phosphatase 4 (Q62767; by similarity); Dusp7, Dual specificity protein phosphatase 7 (Q63340; by similarity); Ppm1j, Protein phosphatase 1J (Q641Y6); Dusp6, Dual specificity protein phosphatase 6 (Q64346); Ppp6c, Serine/threonine-protein phosphatase 6 catalytic subunit (Q64620; by similarity); Dusp1, Dual specificity protein phosphatase 1 (Q64623; by similarity); Cpped1, Serine/threonine-protein phosphatase CPPED1 (Q66H71); Dusp18, Dual specificity protein phosphatase 18 (Q6AXW7; by similarity); Ppm1e, Protein phosphatase 1E (Q80Z30); Epm2a, Laforin (Q91XQ2); Dusp12, Dual specificity protein phosphatase 12 (Q9JIM4; experimental; PMID:10913113); Phlpp1, PH domain leucine-rich repeat protein phosphatase 1 (Q9WTR8; physiological direction left-to-right; by similarity); Ppm1f, Protein phosphatase 1F (Q9WVR7); Ilkap, Integrin-linked kinase-associated serine/threonine phosphatase 2C (Q9Z1Z6)
- Saccharomyces cerevisiae (strain ATCC 204508 / S288c) (Baker's yeast): CMP2, Serine/threonine-protein phosphatase 2B catalytic subunit A2 (P14747); SIT4, Serine/threonine-protein phosphatase PP1-1 (P20604); CNA1, Serine/threonine-protein phosphatase 2B catalytic subunit A1 (P23287); PPH21, Serine/threonine-protein phosphatase PP2A-1 catalytic subunit (P23594); PPH22, Serine/threonine-protein phosphatase PP2A-2 catalytic subunit (P23595); PTC6, [Pyruvate dehydrogenase [acetyl-transferring]]-phosphatase 2, mitochondrial (P25646; experimental; PMID:17002782); PPZ1, Serine/threonine-protein phosphatase PP-Z1 (P26570); PPH3, Serine/threonine-protein phosphatase 4 catalytic subunit (P32345); GLC7, Serine/threonine-protein phosphatase PP1-2 (P32598); PPG1, Serine/threonine-protein phosphatase PP2A-like PPG1 (P32838); PPQ1, Serine/threonine-protein phosphatase PPQ (P32945); PPZ2, Serine/threonine-protein phosphatase PP-Z2 (P33329); PTC3, Protein phosphatase 2C homolog 3 (P34221; physiological direction left-to-right; by similarity); PTC1, Protein phosphatase 2C homolog 1 (P35182; curator inference; PMID:8196609, PMID:8395005); PTC4, Protein phosphatase 2C homolog 4 (P38089); PPS1, Dual specificity protein phosphatase PPS1 (P38148); NEM1, Nuclear envelope morphology protein 1 (P38757; experimental; PMID:15889145); PTC7, Protein phosphatase 2C homolog 7, mitochondrial (P38797; experimental; PMID:23940037, PMID:30267671); PTC2, Protein phosphatase 2C homolog 2 (P39966; physiological direction left-to-right; experimental; PMID:12477803, PMID:9528768); RTR1, RNA polymerase II subunit B1 CTD phosphatase RTR1 (P40084); PPT1, Serine/threonine-protein phosphatase T (P53043; physiological direction left-to-right; curator inference; PMID:16407978, PMID:16442612); SSU72, RNA polymerase II subunit A C-terminal domain phosphatase SSU72 (P53538); FCP1, RNA polymerase II subunit A C-terminal domain phosphatase (Q03254); RTR2, RNA polymerase II subunit B1 CTD phosphatase RTR2 (Q12378)
- Schizosaccharomyces pombe (strain 972 / ATCC 24843) (Fission yeast): ptc4, Protein phosphatase 2C homolog 4 (O14156); SPAC10F6.17c, Protein phosphatase 2C homolog C10F6.17c (O14189); SPAC23A1.16c, Putative RNA polymerase II subunit B1 CTD phosphatase rtr1 (O42853); ssu72, RNA polymerase II subunit A C-terminal domain phosphatase ssu72 (O42868); ppt1, Serine/threonine-protein phosphatase T (O43049; physiological direction left-to-right; by similarity); nem1, Nuclear envelope morphology protein 1 (O59718); SPBC26H8.05c, Putative serine/threonine-protein phosphatase C26H8.05c (O74789); dis2, Serine/threonine-protein phosphatase PP1-1 (P13681); ppa1, Minor serine/threonine-protein phosphatase PP2A-1 catalytic subunit (P23635); ppa2, Major serine/threonine-protein phosphatase PP2A-2 catalytic subunit (P23636); sds21, Serine/threonine-protein phosphatase PP1-2 (P23880); ppe1, Serine/threonine-protein phosphatase ppe1 (P36614); ptc1, Protein phosphatase 2C homolog 1 (P40371; curator inference; PMID:8196617, PMID:9790950); pzh1, Serine/threonine-protein phosphatase PP-Z (P78968); ptc2, Protein phosphatase 2C homolog 2 (Q09172; physiological direction left-to-right; curator inference; PMID:9790950); ptc3, Protein phosphatase 2C homolog 3 (Q09173; physiological direction left-to-right; curator inference; PMID:9790950); SPAC22H10.04, Putative serine/threonine-protein phosphatase C22H10.04 (Q10298); ppb1, Serine/threonine-protein phosphatase 2B catalytic subunit (Q12705); fcp1, RNA polymerase II subunit A C-terminal domain phosphatase (Q9P376; experimental; PMID:11934898)
- Streptococcus pneumoniae: phpP, Protein phosphatase PhpP (Q8KY51; experimental; PMID:15720398)
- Streptococcus pneumoniae serotype 2 (strain D39 / NCTC 7466): phpP, Protein phosphatase PhpP (Q04J42; experimental; PMID:22431591)
- Xenopus laevis (African clawed frog): ppp1cc-a, Serine/threonine-protein phosphatase PP1-gamma catalytic subunit A (P36874; experimental; PMID:17448463); dusp29, Dual specificity phosphatase 29 (Q4KL92; by similarity); pgam5, Serine/threonine-protein phosphatase PGAM5, mitochondrial (Q5FWM4); ublcp1, Ubiquitin-like domain-containing CTD phosphatase 1 (Q641F1; by similarity); dusp22, Dual specificity protein phosphatase 22 (Q6GQJ8); ppp1cb, Serine/threonine-protein phosphatase PP1-beta catalytic subunit (Q6GQL2); pptc7, Protein phosphatase PTC7 homolog (Q6GR25; by similarity); ppm1k, Protein phosphatase 1K, mitochondrial (Q6ING9); ppp4c, Serine/threonine-protein phosphatase 4 catalytic subunit (Q6IP91); ssh, Protein phosphatase Slingshot homolog (Q6IVY4); ssu72, RNA polymerase II subunit A C-terminal domain phosphatase SSU72 (Q6NRQ7); ppp1cc-b, Serine/threonine-protein phosphatase PP1-gamma catalytic subunit B (Q7SZ10); ctdnep1, CTD nuclear envelope phosphatase 1 (Q8JIL9); dusp1-b, Dual specificity protein phosphatase 1-B (Q90W58; by similarity); dusp1-a, Dual specificity protein phosphatase 1-A (Q91790; experimental; PMID:11854404, PMID:7593328); pten, Phosphatidylinositol 3,4,5-trisphosphate 3-phosphatase and dual-specificity protein phosphatase PTEN (Q9PUT6; physiological direction left-to-right; by similarity)
- Acetabularia peniculus (Green alga) (Polyphysa peniculus): Serine/threonine-protein phosphatase PP1 isozyme 1 (P48480); Serine/threonine-protein phosphatase PP1 isozyme 2 (P48481); Serine/threonine-protein phosphatase PP2A-1 catalytic subunit (P48577)
- Anolis carolinensis (Green anole) (American chameleon): DUSP29, Dual specificity phosphatase 29 (P0C598; by similarity)
- Aspergillus flavus (strain ATCC 200026 / FGSC A1120 / IAM 13836 / NRRL 3357 / JCM 12722 / SRRC 167): ptc2, Protein phosphatase 2C homolog 2 (A0A7U2MSD6; physiological direction left-to-right; curator inference; PMID:37754565); ptc1, Protein phosphatase 2C homolog 1 (B8NLZ3; physiological direction left-to-right; curator inference; PMID:37754565)
- Aspergillus fumigatus (strain ATCC MYA-4609 / CBS 101355 / FGSC A1100 / Af293) (Neosartorya fumigata): ssu72, RNA polymerase II subunit A C-terminal domain phosphatase ssu72 (Q4WHY5); sitA, Serine/threonine-protein phosphatase sitA (Q4WM22; by sequence model); ptcB, Protein phosphatase 2C homolog 2 (Q4WTH5; physiological direction left-to-right; by similarity); cnaA, Serine/threonine-protein phosphatase 2B catalytic subunit (Q4WUR1)
- Aspergillus fumigatus (strain CBS 144.89 / FGSC A1163 / CEA10) (Neosartorya fumigata): ppzA, Serine/threonine-protein phosphatase ppzA (B0XUR7; physiological direction left-to-right; curator inference; PMID:25943523)
- Aspergillus nidulans (strain FGSC A4 / ATCC 38163 / CBS 112.46 / NRRL 194 / M139) (Emericella nidulans): bimG, Serine/threonine-protein phosphatase PP1 (P20654); cnaA, Serine/threonine-protein phosphatase 2B catalytic subunit (P48457); pphA, Serine/threonine-protein phosphatase PP2A catalytic subunit (Q9HFQ2)
- Aspergillus oryzae (strain ATCC 42149 / RIB 40) (Yellow koji mold): ppt1, Serine/threonine-protein phosphatase T (Q2U919; physiological direction left-to-right; curator inference; PMID:17475320); ssu72, RNA polymerase II subunit A C-terminal domain phosphatase ssu72 (Q2UPU5)
- Bacillus subtilis (strain 168): prpC, Protein phosphatase PrpC (O34779); spoIIE, Stage II sporulation protein E (P37475)
- Blumeria hordei (Barley powdery mildew) (Blumeria graminis f. sp. hordei): PP2A-2, Serine/threonine-protein phosphatase PP2A-2 catalytic subunit (Q8X178)
- Brassica napus (Rape): Serine/threonine-protein phosphatase PP1 (P23777); Serine/threonine-protein phosphatase PP2A catalytic subunit (P23778)
- Brassica oleracea (Wild cabbage): PP1, Serine/threonine-protein phosphatase PP1 (P48487)
- Caenorhabditis briggsae: pph-4.1, Serine/threonine-protein phosphatase 4 catalytic subunit 1 (A8XE00; by similarity); cnep-1, CTD nuclear envelope phosphatase 1 homolog (Q61C05); pgam-5, Serine/threonine-protein phosphatase Pgam5, mitochondrial (Q61CA3; by similarity); gsp-1, Serine/threonine-protein phosphatase PP1-alpha (Q61JR3; by similarity); gsp-2, Serine/threonine-protein phosphatase PP1-beta (Q627N3; by similarity)
- Callorhinchus milii (Ghost shark): dusp29, Dual specificity phosphatase 29 (P0C5A2; by similarity)
- Candida glabrata (strain ATCC 2001 / BCRC 20586 / JCM 3761 / NBRC 0622 / NRRL Y-65 / CBS 138) (Yeast) (Nakaseomyces glabratus): PPH3, Serine/threonine-protein phosphatase 4 catalytic subunit (Q6FM81); SSU72, RNA polymerase II subunit A C-terminal domain phosphatase SSU72 (Q6FMU7)
- Candidozyma auris (Yeast) (Candida auris): CNA1, Calcineurin catalytic subunit CNA1 (A0AB36VXQ9; by similarity)
- Canis lupus familiaris (Dog) (Canis familiaris): PTEN, Phosphatidylinositol 3,4,5-trisphosphate 3-phosphatase and dual-specificity protein phosphatase PTEN (P60483; physiological direction left-to-right; by similarity); EPM2A, Laforin (Q1M199); PPP1CC, Serine/threonine-protein phosphatase PP1-gamma catalytic subunit (Q8MJ46); PPP1CB, Serine/threonine-protein phosphatase PP1-beta catalytic subunit (Q8MJ47); PPP1CA, Serine/threonine-protein phosphatase PP1-alpha catalytic subunit (Q8WMS6; by similarity)
- Chaetomium globosum (strain ATCC 6205 / CBS 148.51 / DSM 1962 / NBRC 6347 / NRRL 1970) (Soil fungus): SSU72, RNA polymerase II subunit A C-terminal domain phosphatase SSU72 (Q2HFZ9)
- Chicken anemia virus (isolate Australia/CAU269-7/2000) (CAV): VP2, Dual specificity protein phosphatase VP2 (Q9IZU7)
- Chicken anemia virus (isolate Germany Cuxhaven-1) (CAV): VP2, Dual specificity protein phosphatase VP2 (P69484)
- Chicken anemia virus (isolate Japan 82-2) (CAV): VP2, Dual specificity protein phosphatase VP2 (P54093)
- Chicken anemia virus (isolate USA 26p4) (CAV): VP2, Dual specificity protein phosphatase VP2 (P54092)
- Chicken anemia virus (isolate USA CIA-1) (CAV): VP2, Dual specificity protein phosphatase VP2 (P69485)
- Chlamydomonas moewusii (Chlamydomonas eugametos): VH-PTP13, Dual specificity protein phosphatase (Q39491)
- Cryptococcus deneoformans (strain B-3501A) (Cryptococcus neoformans var. neoformans serotype D): SSU72, RNA polymerase II subunit A C-terminal domain phosphatase SSU72 (P0CR77)
- Cryptococcus deneoformans (strain JEC21 / ATCC MYA-565) (Cryptococcus neoformans var. neoformans serotype D): SSU72, RNA polymerase II subunit A C-terminal domain phosphatase SSU72 (P0CR76)
- Cryptococcus neoformans (strain H99 / ATCC 208821 / CBS 10515 / FGSC 9487) (Cryptococcus neoformans var. grubii serotype A): CNA1, Serine/threonine-protein phosphatase 2B catalytic subunit A1 (O42773)
- Danio rerio (Zebrafish) (Brachydanio rerio): cdc14ab, Dual specificity protein phosphatase CDC14AB (A0A0R4IVA4; by similarity); ptpmt1, Phosphatidylglycerophosphatase and protein-tyrosine phosphatase 1 (A1L293; physiological direction left-to-right; by similarity); ppp4ca, Serine/threonine-protein phosphatase 4 catalytic subunit A (A8WGP3); ppp4cb, Serine/threonine-protein phosphatase 4 catalytic subunit B (A9JRC7); rpap2, Putative RNA polymerase II subunit B1 CTD phosphatase rpap2 (B0UYH6); ppm1h, Protein phosphatase 1H (Q05AL2); dusp22a, Dual specificity protein phosphatase 22-A (Q1LWL2); dusp29, Dual specificity phosphatase 29 (Q29RA3; by similarity); pgam5, Serine/threonine-protein phosphatase PGAM5, mitochondrial (Q502L2); dusp22b, Dual specificity protein phosphatase 22-B (Q566R7); ctdnep1a, CTD nuclear envelope phosphatase 1A (Q5U395); pptc7, Protein phosphatase PTC7 homolog (Q5U3N5; by similarity); ctdnep1b, CTD nuclear envelope phosphatase 1B (Q5U3T3); cpped1, Serine/threonine-protein phosphatase CPPED1 (Q5U3W0); ublcp1, Ubiquitin-like domain-containing CTD phosphatase 1 (Q6DI37; by similarity); ssu72, RNA polymerase II subunit A C-terminal domain phosphatase SSU72 (Q6PC19)
- Debaryomyces hansenii (strain ATCC 36239 / CBS 767 / BCRC 21394 / JCM 1990 / NBRC 0083 / IGC 2968) (Yeast) (Torulaspora hansenii): SSU72, RNA polymerase II subunit A C-terminal domain phosphatase SSU72 (Q6BYP7)
- Drosophila ananassae (Fruit fly): Pgam5, Serine/threonine-protein phosphatase Pgam5, mitochondrial (B3MR30); fig, Protein phosphatase PTC7 homolog fig (B3MTI8)
- Drosophila erecta (Fruit fly): fig, Protein phosphatase PTC7 homolog fig (B3P5D3); Pgam5, Serine/threonine-protein phosphatase Pgam5, mitochondrial (B3P9N0)
- Drosophila grimshawi (Hawaiian fruit fly) (Idiomyia grimshawi): Pgam5, Serine/threonine-protein phosphatase Pgam5, mitochondrial (B4JMM7); fig, Protein phosphatase PTC7 homolog fig (B4JYN1)
- Drosophila mojavensis (Fruit fly): fig, Protein phosphatase PTC7 homolog fig (B4K616); Pgam5, Serine/threonine-protein phosphatase Pgam5, mitochondrial (B4L6S9)
- Drosophila persimilis (Fruit fly): fig, Protein phosphatase PTC7 homolog fig (B4G653); Pgam5, Serine/threonine-protein phosphatase Pgam5, mitochondrial (B4GXS1)
- Drosophila pseudoobscura pseudoobscura (Fruit fly): fig, Protein phosphatase PTC7 homolog fig (Q29AP0); Pgam5, Serine/threonine-protein phosphatase Pgam5, mitochondrial (Q29HG0); l(1)G0269, CTD nuclear envelope phosphatase 1 homolog (Q29I63)
- Drosophila sechellia (Fruit fly): fig, Protein phosphatase PTC7 homolog fig (B4HZE7); Pgam5, Serine/threonine-protein phosphatase Pgam5, mitochondrial (B4I9J6)
- Drosophila simulans (Fruit fly): fig, Protein phosphatase PTC7 homolog fig (B4R089); Pgam5, Serine/threonine-protein phosphatase Pgam5, mitochondrial (B4R313)
- Drosophila virilis (Fruit fly): fig, Protein phosphatase PTC7 homolog fig (B4M5T5); Pgam5, Serine/threonine-protein phosphatase Pgam5, mitochondrial (B4M7S0)
- Drosophila willistoni (Fruit fly): fig, Protein phosphatase PTC7 homolog fig (B4NBL6); Pgam5, Serine/threonine-protein phosphatase Pgam5, mitochondrial (B4NE96)
- Drosophila yakuba (Fruit fly): fig, Protein phosphatase PTC7 homolog fig (B4PPK3); Pgam5, Serine/threonine-protein phosphatase Pgam5, mitochondrial (B4PY69)
- Encephalitozoon cuniculi (strain GB-M1) (Microsporidian parasite): ECU05_0440, Probable serine/threonine-protein phosphatase ECU05_0440 (Q8SRZ0); FCP1, RNA polymerase II subunit A C-terminal domain phosphatase (Q8SV03)
- Enterococcus faecalis (strain ATCC 700802 / V583): ireP, Protein phosphatase IreP (Q82ZE0; curator inference; PMID:24080657, PMID:29632091)
- Equus caballus (Horse): DUSP29, Dual specificity phosphatase 29 (P0C592; by similarity)
- Eremothecium gossypii (strain ATCC 10895 / CBS 109.51 / FGSC 9923 / NRRL Y-1056) (Yeast) (Ashbya gossypii): PPH3, Serine/threonine-protein phosphatase 4 catalytic subunit (Q74ZR2); SSU72, RNA polymerase II subunit A C-terminal domain phosphatase SSU72 (Q75E60)
- Escherichia phage lambda (Bacteriophage lambda): Serine/threonine-protein phosphatase (P03772)
- Gasterosteus aculeatus (Three-spined stickleback): dusp29, Dual specificity phosphatase 29 (P0C5A0; by similarity)
- Gibberella zeae (strain ATCC MYA-4620 / CBS 123657 / FGSC 9075 / NRRL 31084 / PH-1) (Wheat head blight fungus) (Fusarium graminearum): SSU72, RNA polymerase II subunit A C-terminal domain phosphatase SSU72 (Q4IPC8)
- Helianthus annuus (Common sunflower): Serine/threonine-protein phosphatase PP2A catalytic subunit (P48579)
- Hevea brasiliensis (Para rubber tree) (Siphonia brasiliensis): PP2A, Serine/threonine-protein phosphatase PP2A catalytic subunit (Q9ZSE4)
- Kluyveromyces lactis (strain ATCC 8585 / CBS 2359 / DSM 70799 / NBRC 1267 / NRRL Y-1140 / WM37) (Yeast) (Candida sphaerica): PPH3, Serine/threonine-protein phosphatase 4 catalytic subunit (Q6CNT6); SSU72, RNA polymerase II subunit A C-terminal domain phosphatase SSU72 (Q6CQ61)
- Leishmania chagasi: Protein phosphatase 2C (P36982)
- Listeria innocua serovar 6a (strain ATCC BAA-680 / CLIP 11262): stp, Serine/threonine phosphatase stp (Q92AI7)
- Listeria monocytogenes serotype 4b (strain F2365): stp, Serine/threonine phosphatase stp (Q71YJ5)
- Listeria monocytogenes serovar 1/2a (strain ATCC BAA-679 / EGD-e): stp, Serine/threonine phosphatase stp (Q8Y678)
- Listeria welshimeri serovar 6b (strain ATCC 35897 / DSM 20650 / CCUG 15529 / CIP 8149 / NCTC 11857 / SLCC 5334 / V8): stp, Serine/threonine phosphatase stp (A0AJS6)
- Macaca fascicularis (Crab-eating macaque) (Cynomolgus monkey): PPM1G, Protein phosphatase 1G (Q4R4V2; physiological direction left-to-right; by similarity)
- Medicago sativa (Alfalfa): PP2A, Serine/threonine-protein phosphatase PP2A catalytic subunit (Q06009)
- Medicago sativa subsp. varia (Alfalfa) (Medicago varia): PP1, Serine/threonine-protein phosphatase PP1 (P48488)
- Monodelphis domestica (Gray short-tailed opossum): DUSP29, Dual specificity phosphatase 29 (P0C593; by similarity)
- Mycobacterium tuberculosis (strain CDC 1551 / Oshkosh): pstP, Serine/threonine protein phosphatase PstP (P9WHW4; by similarity); MT1410, Multidomain regulatory protein MT1410 (P9WLZ6; by similarity)
- Mycoplasmoides genitalium (strain ATCC 33530 / DSM 19775 / NCTC 10195 / G37) (Mycoplasma genitalium): MG108, Putative protein phosphatase (P47354)
- Mycoplasmoides pneumoniae (strain ATCC 29342 / M129 / Subtype 1) (Mycoplasma pneumoniae): MPN_247, Putative protein phosphatase (P75525)
- Neurospora crassa (strain ATCC 24698 / 74-OR23-1A / CBS 708.71 / DSM 1257 / FGSC 987): pph-1, Serine/threonine-protein phosphatase PP2A catalytic subunit (P48580); cna-1, Serine/threonine-protein phosphatase 2B catalytic subunit (Q05681); ssu-72, RNA polymerase II subunit A C-terminal domain phosphatase ssu-72 (Q7SFY0); pph-3, Serine/threonine-protein phosphatase PP1 (Q9UW86)
- Nicotiana tabacum (Common tobacco): NPP1, Serine/threonine-protein phosphatase PP1 isozyme 1 (O04856); NPP2, Serine/threonine-protein phosphatase PP1 isozyme 2 (O04857); NPP3, Serine/threonine-protein phosphatase PP1 isozyme 3 (O04858); NPP5, Serine/threonine-protein phosphatase PP2A-5 catalytic subunit (O04860); Serine/threonine-protein phosphatase PP2A catalytic subunit (Q9XGH7)
- Oryza sativa subsp. indica (Rice): PP2A3, Serine/threonine-protein phosphatase PP2A-3 catalytic subunit (A2X2G3); PP2A2, Serine/threonine-protein phosphatase PP2A-2 catalytic subunit (A2XN40); OsI_18345, Putative RNA polymerase II subunit B1 CTD phosphatase RPAP2 homolog (A2Y040); PP2A1, Serine/threonine-protein phosphatase PP2A-1 catalytic subunit (A2YEB4); PP2A4, Putative serine/threonine-protein phosphatase PP2A-4 catalytic subunit (P0C5D7); BIPP2C2, Probable protein phosphatase 2C 34 (Q5MFV5); BIPP2C1, Probable protein phosphatase 2C BIPP2C1 (Q6J2K6)
- Oryzias latipes (Japanese rice fish) (Japanese killifish): dusp29, Dual specificity phosphatase 29 (P0C5A1; by similarity)
- Pan troglodytes (Chimpanzee): DUSP29, Dual specificity phosphatase 29 (P0C594; by similarity)
- Paramecium tetraurelia: GSPATT00030171001, Probable protein phosphatase 2C 2 (A0BLX0); GSPATT00031056001, Probable protein phosphatase 2C 3 (A0BQL0); Ppx3, Serine/threonine-protein phosphatase PP-X homolog 3 (A0C1E4); Ppx4, Serine/threonine-protein phosphatase PP-X homolog 4 (A0CCD2); Ppn2, Serine/threonine-protein phosphatase PP2A catalytic subunit 2 (A0CNL9); GSPATT00010582001, Probable protein phosphatase 2C 5 (A0CUB5); Ppx2, Serine/threonine-protein phosphatase PP-X homolog 2 (A0DJ90); GSPATT00019634001, Probable protein phosphatase 2C 6 (A0DSB3); GSPATT00020181001, Probable protein phosphatase 2C 4 (A0DTY1); Ppn1, Serine/threonine-protein phosphatase PP2A catalytic subunit 1 (P48726); GSPATT00029903001, Protein phosphatase 2C 1 (P49444; by sequence model); Ppx1, Serine/threonine-protein phosphatase PP-X homolog 1 (P49576); Ppn3, Serine/threonine-protein phosphatase PP2A catalytic subunit 3 (Q6BFF6)
- Phaseolus vulgaris (Kidney bean) (French bean): Serine/threonine-protein phosphatase PP1 (P48490)
- Pongo abelii (Sumatran orangutan) (Pongo pygmaeus abelii): UBLCP1, Ubiquitin-like domain-containing CTD phosphatase 1 (Q5R4C4; by similarity); DUSP26, Dual specificity protein phosphatase 26 (Q5R6H6); PPP4C, Serine/threonine-protein phosphatase 4 catalytic subunit (Q5R6K8; by similarity); PPP1CB, Serine/threonine-protein phosphatase PP1-beta catalytic subunit (Q5R740); DUSP18, Dual specificity protein phosphatase 18 (Q5R8X2; by similarity); RPAP2, Putative RNA polymerase II subunit B1 CTD phosphatase RPAP2 (Q5RA37); CPPED1, Serine/threonine-protein phosphatase CPPED1 (Q5RCR9); DUSP3, Dual specificity protein phosphatase 3 (Q5RD73)
- Priestia megaterium (Bacillus megaterium): spoIIE, Stage II sporulation protein E (P49600)
- Pseudomonas aeruginosa (strain ATCC 15692 / DSM 22644 / CIP 104116 / JCM 14847 / LMG 12228 / 1C / PRS 101 / PAO1): tpbA, Dual specificity protein phosphatase TpbA (Q9HXC7; by similarity)
- Salmonella typhimurium (strain LT2 / SGSC1412 / ATCC 700720): pphB, Serine/threonine-protein phosphatase 2 (Q8ZMH3); pphA, Serine/threonine-protein phosphatase 1 (Q8ZNY9)
- Solanum lycopersicum (Tomato) (Lycopersicon esculentum): PP5, Serine/threonine-protein phosphatase 5 (Q84K11)
- Streptococcus pneumoniae (strain ATCC BAA-255 / R6): phpP, Protein phosphatase PhpP (Q8DNR9)
- Streptococcus pyogenes serotype M6 (strain ATCC BAA-946 / MGAS10394): M6_Spy1382, Putative protein phosphatase 2C-type (Q5XAP6)
- Sus scrofa (Pig): DUSP29, Dual specificity phosphatase 29 (P0C596; by similarity); PPP2CB, Serine/threonine-protein phosphatase 2A catalytic subunit beta isoform (P11493; physiological direction left-to-right; by similarity); PPP1CB, Serine/threonine-protein phosphatase PP1-beta catalytic subunit (P61292); PPP2CA, Serine/threonine-protein phosphatase 2A catalytic subunit alpha isoform (P67776; by similarity); CDKN3, Cyclin-dependent kinase inhibitor 3 (Q9MYN5)
- Symphalangus syndactylus (Siamang) (Hylobates syndactylus): CDC14C, Dual specificity protein phosphatase CDC14C (A6N3Q4)
- Takifugu rubripes (Japanese pufferfish) (Fugu rubripes): Dusp29, Dual specificity phosphatase 29 (P0C599; by similarity)
- Tetraodon nigroviridis (Spotted green pufferfish) (Chelonodon nigroviridis): dusp29, Dual specificity phosphatase 29 (Q4RQD3; by similarity)
- Trichoderma reesei (strain QM6a) (Filamentous fungus) (Hypocrea jecorina): PTC2, Protein phosphatase 2C homolog 2 (G0RT93; physiological direction left-to-right; by similarity)
- Trypanosoma brucei brucei: Serine/threonine-protein phosphatase PP1(4.8) (P23733); Serine/threonine-protein phosphatase PP1(5.9) (P23734)
- Trypanosoma brucei brucei (strain 927/4 GUTat10.1): PPT1, Serine/threonine-protein phosphatase T (Q388N2; physiological direction left-to-right; curator inference; PMID:11290414)
- Verticillium dahliae (strain VdLs.17 / ATCC MYA-4575 / FGSC 10137) (Verticillium wilt): PTC3, Protein phosphatase 2C homolog 3 (G2WR33; by sequence model)
- Xenopus tropicalis (Western clawed frog) (Silurana tropicalis): dusp29, Dual specificity phosphatase 29 (A4IHU7; by similarity); ppm1h, Protein phosphatase 1H (Q28DF4); ublcp1, Ubiquitin-like domain-containing CTD phosphatase 1 (Q28EX9; by similarity); cpped1, Serine/threonine-protein phosphatase CPPED1 (Q28FE0); ctdnep1, CTD nuclear envelope phosphatase 1 (Q28HW9); ppp1cb, Serine/threonine-protein phosphatase PP1-beta catalytic subunit (Q5I085); dusp22, Dual specificity protein phosphatase 22 (Q5XHB2); ctdspl2, CTD small phosphatase-like protein 2 (Q66KM5; physiological direction left-to-right; by similarity); pgam5, Serine/threonine-protein phosphatase PGAM5, mitochondrial (Q6GL33); ppp1cc, Serine/threonine-protein phosphatase PP1-gamma catalytic subunit (Q6NVU2); ppp4c, Serine/threonine-protein phosphatase 4 catalytic subunit (Q6P861)
- Yarrowia lipolytica (strain CLIB 122 / E 150) (Yeast) (Candida lipolytica): SSU72, RNA polymerase II subunit A C-terminal domain phosphatase SSU72 (Q6C195)
- Zea mays (Maize): PP1, Serine/threonine-protein phosphatase PP1 (P22198)

Literature: PMID:13638262, PMID:2993239, PMID:12149434, PMID:6092084, PMID:11934898, PMID:23799035, PMID:15883030, PMID:6301824
